Target: USP34
Organism: Homo sapiens
Identifier: Q70CQ2
Protein name: Ubiquitin carboxyl-terminal hydrolase 34

Regulation collected from pathway and interaction resources:
- ATM (Serine-protein kinase ATM) acts on USP34 [BioGRID, PhosphoSite, SPIKE, iPTMnet; PMID 37043976, 17525332]
- ATR (Serine/threonine-protein kinase ATR) acts on USP34 [SPIKE; PMID 18077418]
- AR (Androgen receptor) regulates transcription of USP34 [HTRIdb; PMID 20610535]
- TAL1 (T-cell acute lymphocytic leukemia protein 1) induces transcription of USP34 [DoRothEA-A, HTRI, HTRIdb, PAZAR, DoRothEA confidence A; PMID 20028976]
- Phosphorylation at Ser718 by ATM [PhosphoSite]
- Phosphorylation at Ser1751 by ATM [PhosphoSite]

Intercellular roles and location: intracellular